Cinanserin
organism not stated, Comparative Toxicogenomics Database, MeSH D002928

Interactions in context:
- Cinanserin binds to and results in decreased activity of HTR2A protein (PMID 10764922, 9085399)
